A compound

Properties
- Formula: C18H39NO2
- Exact mass: 301.2981
- Mol weight: 301.51

Reactions
- ATP + this compound <=> ADP + Sphinganine 1-phosphate (R02976, EC 2.7.1.91)
- this compound + NADP+ <=> 3-Dehydrosphinganine + NADPH + H+ (R02978, EC 1.1.1.102)
- this compound + FAD <=> FADH2 + Sphingosine (R02979, EC 1.3.99.-)
- Acyl-CoA + this compound <=> CoA + Dihydroceramide (R06517, EC 2.3.1.24, 2.3.1.291)
- Dihydroceramide + H2O <=> Fatty acid + this compound (R06518, EC 3.5.1.23)
- Sphinganine 1-phosphate + H2O <=> this compound + Orthophosphate (R06520, EC 3.1.3.4, 3.1.3.-)
- this compound + 2 Ferrocytochrome b5 + Oxygen + 2 H+ <=> Phytosphingosine + 2 Ferricytochrome b5 + H2O (R06525, EC 1.14.18.5)

Pathways
- Sphingolipid metabolism (map00600)
- Metabolic pathways (map01100)
- Sphingolipid signaling pathway (map04071)
- Cornified envelope formation (map04382)

Modules
- Ceramide biosynthesis (M00094)
- Sphingosine biosynthesis (M00099)

Networks
- Cornified envelope formation (nt06545)

Classification
- Lipids > SP  Sphingolipids > SP01 Sphingoid bases > SP0102 Sphinganines

The compound described above: Sphinganine
KEGG compound C00836
Also called: Dihydrosphingosine; 2-Amino-1,3-dihydroxyoctadecane

Cross-references
- CAS: 764-22-7
- PubChem: 4094
- ChEBI: 16566
- LIPIDMAPS: LMSP01020001
- KNApSAcK: C00007540
- J-GLOBAL: J14.383I
